MNXR118224: reaction in the MetaNetX namespace

Reaction: beta-D-Glcp-(1->6)-beta-D-Glcp + 2-hydroxy-2-methylpropanenitrile = Linustatin + H2O
Mass and charge balanced.
EC numbers: 3.2.1

The same reaction in each source database:
- MetaCyc RXN-13646: linustatin + H2O => 2-hydroxy-2-methylpropanenitrile + gentiobiose
- ModelSEED rxn48480: H2O + Linustatin = Acetone cyanhydrin + Gentiobiose
